Automatic matches of the figure's words to Homo sapiens gene names (unchecked): TLR3, TLR4, MPO, CXCL9, TLR9

Caption: Neutrophil crosstalk with immune and humoral cells and relevant chemical signals that influence and compose the inflammatory response and pathway to resolution via the neutrophil.
Paper: An overview of the role of neutrophils in innate immunity, inflammation and host-biomaterial integration. Gretchen S. Selders, et al. Regen Biomater. 2017 Feb;4(1):55-68. PMC5274707, F1
Pathway figure: Neutrophil crosstalk with immune and humoral cells and relevant chemical signals that influence and compose the inflammatory response and pathway to resolution via the neutrophil
